Compound: Isopenicillin N
KEGG compound C05557

## Properties
- Formula: C14H21N3O6S
- Exact mass: 359.1151
- Mol weight: 359.40

## Reactions
- Isopenicillin N <=> Penicillin N (R04147, EC 5.1.1.17)
- Isopenicillin N + Phenylacetyl-CoA + H2O <=> Penicillin G + L-2-Aminoadipate + CoA (R04868, EC 2.3.1.164)
- delta-(L-2-Aminoadipyl)-L-cysteinyl-D-valine + Oxygen <=> Isopenicillin N + 2 H2O (R04872, EC 1.21.3.1)
- Isopenicillin N + Acyl-CoA + H2O <=> Penicillin + CoA + L-2-Aminoadipate (R06361, EC 2.3.1.164)

## Pathways
- Penicillin and cephalosporin biosynthesis (map00311)
- Metabolic pathways (map01100)
- Biosynthesis of secondary metabolites (map01110)

## Modules
- Penicillin biosynthesis, aminoadipate + cycteine + valine => penicillin (M00672)
- Cephamycin C biosynthesis, aminoadipate + cycteine + valine => cephamycin C (M00673)

## Cross-references
- PubChem: 7890
- KNApSAcK: C00000778
- PDB-CCD: IP1[PDBj]
- NIKKAJI: J480.698K
